Regulon: CPAR2_803820 regulon
Organism: Candida parapsilosis CDC317
Source: YEASTRACT+ (part 1 of 4)
Targets: 4735 genes: 0 with DNA binding evidence, 4735 with expression evidence, 0 with both
Sign: positive means that the factor raises the gene's expression
Systematic name: CPAR2_803820

Northern blot - wt vs TF mutant (indirect evidence; PMID 23913541). Strain CDC317. Condition: SC medium, 26h, 30ºC. Genes positively regulated (1):
CPAR2_110190

Northern blot - wt vs TF mutant (indirect evidence; PMID 23913541). Strain CDC317. Condition: SC medium, 26h, 30.C. Genes positively regulated (1):
HGC1

RNA-seq - wt vs TF mutant (indirect evidence; PMID 25233198). Strain CDC317. Condition: Biofilm growth (SD medium, 50 mM glucose, 37.C). Genes positively regulated (491):
ACO1, ALS3, ATP1, CDR1, CPAR2_100320, CPAR2_100330, CPAR2_100350, CPAR2_100420, CPAR2_100490, CPAR2_100510, CPAR2_100520, CPAR2_100560, CPAR2_100700, CPAR2_100910, CPAR2_101020, CPAR2_101040, CPAR2_101080, CPAR2_101360, CPAR2_101420, CPAR2_101440, CPAR2_101520, CPAR2_101540, CPAR2_101560, CPAR2_101900, CPAR2_101940,
CPAR2_102040, CPAR2_102110, CPAR2_102290, CPAR2_102320, CPAR2_102560, CPAR2_102850, CPAR2_103180, CPAR2_103230, CPAR2_103560, CPAR2_103690, CPAR2_103700, CPAR2_103920, CPAR2_103950, CPAR2_103970, CPAR2_104080, CPAR2_104120, CPAR2_104170, CPAR2_104240, CPAR2_104260, CPAR2_104330, CPAR2_104390, CPAR2_104480, CPAR2_104590, CPAR2_104750, CPAR2_104820,
CPAR2_104860, CPAR2_104870, CPAR2_104880, CPAR2_105020, CPAR2_105150, CPAR2_105200, CPAR2_105380, CPAR2_105680, CPAR2_105960, CPAR2_106200, CPAR2_106500, CPAR2_106680, CPAR2_106690, CPAR2_106820, CPAR2_106990, CPAR2_107000, CPAR2_107120, CPAR2_107330, CPAR2_107500, CPAR2_107750, CPAR2_107780, CPAR2_107810, CPAR2_108060, CPAR2_108100, CPAR2_108200,
CPAR2_108220, CPAR2_108300, CPAR2_108340, CPAR2_108410, CPAR2_108760, CPAR2_108915, CPAR2_108970, CPAR2_109040, CPAR2_109060, CPAR2_109545, CPAR2_109570, CPAR2_109630, CPAR2_109680, CPAR2_109690, CPAR2_109810, CPAR2_109900, CPAR2_109970, CPAR2_110060, CPAR2_110130, CPAR2_110150, CPAR2_110290, CPAR2_110300, CPAR2_110310, CPAR2_200020, CPAR2_200220,
CPAR2_200400, CPAR2_200440, CPAR2_200640, CPAR2_200950, CPAR2_201050, CPAR2_201300, CPAR2_201640, CPAR2_201700, CPAR2_201810, CPAR2_201880, CPAR2_201970, CPAR2_202090, CPAR2_202120, CPAR2_202280, CPAR2_202310, CPAR2_202320, CPAR2_202500, CPAR2_202560, CPAR2_202570, CPAR2_202790, CPAR2_202810, CPAR2_203150, CPAR2_203160, CPAR2_203250, CPAR2_203270,
CPAR2_203330, CPAR2_203550, CPAR2_203720, CPAR2_203780, CPAR2_203810, CPAR2_203890, CPAR2_204020, CPAR2_204070, CPAR2_204200, CPAR2_204220, CPAR2_204350, CPAR2_204450, CPAR2_205310, CPAR2_205330, CPAR2_205620, CPAR2_205650, CPAR2_205670, CPAR2_205800, CPAR2_206060, CPAR2_206560, CPAR2_206870, CPAR2_206890, CPAR2_206990, CPAR2_207110, CPAR2_207120,
CPAR2_207250, CPAR2_207260, CPAR2_207330, CPAR2_207460, CPAR2_207540, CPAR2_207670, CPAR2_207720, CPAR2_207840, CPAR2_207900, CPAR2_207920, CPAR2_208110, CPAR2_208120, CPAR2_208200, CPAR2_208410, CPAR2_208610, CPAR2_208670, CPAR2_208710, CPAR2_208830, CPAR2_208860, CPAR2_208900, CPAR2_208920, CPAR2_208960, CPAR2_209600, CPAR2_209780, CPAR2_209810,
CPAR2_210070, CPAR2_210160, CPAR2_210420, CPAR2_210460, CPAR2_210620, CPAR2_210880, CPAR2_211060, CPAR2_211190, CPAR2_211200, CPAR2_211480, CPAR2_211600, CPAR2_211650, CPAR2_211690, CPAR2_211710, CPAR2_211860, CPAR2_212160, CPAR2_212260, CPAR2_212330, CPAR2_212530, CPAR2_212640, CPAR2_212660, CPAR2_212850, CPAR2_212890, CPAR2_213320, CPAR2_213570,
CPAR2_213680, CPAR2_213900, CPAR2_214050, CPAR2_214070, CPAR2_300110, CPAR2_300240, CPAR2_300300, CPAR2_300440, CPAR2_300470, CPAR2_300610, CPAR2_300840, CPAR2_300870, CPAR2_300880, CPAR2_301070, CPAR2_301080, CPAR2_301310, CPAR2_301470, CPAR2_301520, CPAR2_301790, CPAR2_301830, PHR1, CPAR2_302160, CPAR2_302230, CPAR2_302400, CPAR2_302560,
CPAR2_302910, CPAR2_303270, CPAR2_303690, CPAR2_303810, CPAR2_303980, CPAR2_304160, CPAR2_400040, CPAR2_400270, CPAR2_400330, CPAR2_400620, CPAR2_400680, CPAR2_401070, CPAR2_401080, CPAR2_401150, CPAR2_401360, CPAR2_401390, CPAR2_401450, CPAR2_401560, CPAR2_401800, CPAR2_401880, CPAR2_401885, CPAR2_402040, CPAR2_402180, CPAR2_402620, CPAR2_402640,
CPAR2_402840, CPAR2_402850, CPAR2_402970, CPAR2_403220, CPAR2_403500, CPAR2_403800, CPAR2_403980, CPAR2_404270, CPAR2_404460, CPAR2_404670, CPAR2_404680, CPAR2_404760, ALS7, CPAR2_404810, CPAR2_404890, CPAR2_405050, CPAR2_405240, CPAR2_405320, CPAR2_405370, CPAR2_405660, CPAR2_405680, CPAR2_405800, CPAR2_405870, CPAR2_406050, CPAR2_406150,
CPAR2_406200, CPAR2_406430, CPAR2_406630, CPAR2_406640, CPAR2_406680, CPAR2_406730, CPAR2_406740, CPAR2_407000, CPAR2_407060, CPAR2_407100, CPAR2_407250, CPAR2_407280, MP65, CPAR2_407420, CPAR2_407430, CPAR2_407610, CPAR2_407840, CPAR2_407860, CPAR2_407890, CPAR2_407940, CPAR2_407990, CPAR2_500300, CPAR2_500370, CPAR2_500450, CPAR2_500500,
CPAR2_500980, CPAR2_501120, CPAR2_501180, CPAR2_501520, CPAR2_501700, CPAR2_501710, CPAR2_501740, CPAR2_501800, CPAR2_502000, CPAR2_502060, CPAR2_502340, CPAR2_502800, CPAR2_503210, CPAR2_503380, CPAR2_503390, CPAR2_503460, TOS1, CPAR2_503670, CPAR2_503750, CPAR2_503880, CPAR2_503890, CPAR2_504010, CPAR2_504080, CPAR2_504090, CPAR2_504220,
CPAR2_600220, CPAR2_600230, CPAR2_600360, CPAR2_600460, CPAR2_600610, CPAR2_600790, CPAR2_600870, ARR3, CPAR2_601290, CPAR2_601440, CPAR2_601690, CPAR2_601830, CPAR2_602140, CPAR2_602150, CPAR2_602200, CPAR2_602240, CPAR2_602360, CPAR2_602430, CPAR2_602450, CPAR2_602570, CPAR2_602600, CPAR2_602720, CPAR2_602830, CPAR2_602840, CPAR2_602860,
CPAR2_602930, CPAR2_603160, CPAR2_603170, CPAR2_603300, CPAR2_603320, CPAR2_603420, CPAR2_603480, CPAR2_700010, CPAR2_700350, CPAR2_700470, CPAR2_700520, CPAR2_700650, CPAR2_700720, CPAR2_700760, CPAR2_700770, CPAR2_700920, CPAR2_701020, CPAR2_701210, CPAR2_701230, CPAR2_701390, CPAR2_701750, CPAR2_701860, CPAR2_701890, CPAR2_702590, CPAR2_702650,
CPAR2_702860, CPAR2_702880, CPAR2_702900, CPAR2_702910, CPAR2_702930, CPAR2_702940, CPAR2_703300, CPAR2_703340, CPAR2_703410, CPAR2_703450, CPAR2_703580, CPAR2_703670, CPAR2_703760, CPAR2_703950, CPAR2_704010, CPAR2_800060, CPAR2_800230, CPAR2_800360, CPAR2_800440, CPAR2_800470, CPAR2_800550, CPAR2_800560, CPAR2_801040, CPAR2_801050, CPAR2_801440,
CPAR2_801750, CPAR2_801760, CPAR2_801820, CPAR2_801850, FAD3, CPAR2_801880, CPAR2_801900, CPAR2_801910, CPAR2_802090, CPAR2_802190, CPAR2_802330, CPAR2_802420, CPAR2_802430, CPAR2_802480, CPAR2_802560, CPAR2_802580, CPAR2_802590, CPAR2_802720, CPAR2_802790, CPAR2_803110, CPAR2_803330, CPAR2_803400, CPAR2_803410, CPAR2_803500, CPAR2_803680,
CPAR2_803700, CPAR2_803790, CPAR2_803820, CPAR2_803850, CPAR2_803860, CPAR2_803990, CPAR2_804050, CPAR2_804080, CPAR2_804510, CPAR2_804710, CPAR2_805030, CPAR2_805160, CPAR2_805280, CPAR2_805540, CPAR2_805710, CPAR2_805760, CPAR2_806110, CPAR2_806260, CPAR2_806270, CPAR2_806390, CPAR2_806610, CPAR2_806630, CPAR2_806660, CPAR2_806690, CPAR2_806700,
CPAR2_806770, CPAR2_806830, CPAR2_807080, CPAR2_807210, CPAR2_807240, CPAR2_807280, CPAR2_807320, CPAR2_807440, CPAR2_807670, CPAR2_807790, CPAR2_807880, CPAR2_808040, CPAR2_808150, CPAR2_808160, CPAR2_808410, CPAR2_808460, CPAR2_808540, CPAR2_808690, CPAR2_808790, PLB51, DAG7, FAV2, FAV3, GAL1, GAL10,
GAL102, GAL7, HGT10, HSX11, LIP1, LPG20, LYS2, MNX1, MRPL6, MRR1, PLB3, RBT1, ROD1, RPA190, SAP7, SER1

RNA-seq - wt vs TF mutant (indirect evidence; PMID 25233198). Strain CDC317. Condition: Biofilm growth (SD medium, 50 mM glucose, 37.C). Genes negatively regulated (534):
ARG1, CAT8, CPA1, CPAR2_100040, CPAR2_100060, CPAR2_100090, PGA4, CPAR2_100380, CPAR2_100390, CPAR2_100440, CPAR2_100600, CPAR2_100770, CPAR2_100780, CPAR2_100800, CPAR2_100830, CPAR2_100840, CPAR2_100880, CPAR2_100890, CPAR2_100970, CPAR2_101210, CPAR2_101620, CPAR2_102000, CPAR2_102030, CPAR2_102080, CPAR2_102250,
CPAR2_102360, CPAR2_102600, CPAR2_102770, CPAR2_102780, CPAR2_102810, CPAR2_102830, CPAR2_103090, CPAR2_103120, CPAR2_103140, CPAR2_103280, CPAR2_103320, CPAR2_103450, CPAR2_103750, CPAR2_103890, CPAR2_104030, CPAR2_104040, CPAR2_104195, CPAR2_104360, CPAR2_104450, CPAR2_104460, CPAR2_104600, CPAR2_105050, CPAR2_105360, CPAR2_105490, CPAR2_105570,
CPAR2_105760, CPAR2_105790, CPAR2_105850, CPAR2_105900, CPAR2_106030, CPAR2_106120, CPAR2_106280, CPAR2_106290, CPAR2_106900, SSA2, CPAR2_107140, CPAR2_107150, CPAR2_107290, CPAR2_107540, CPAR2_107580, CPAR2_107600, CPAR2_107630, CPAR2_107730, CPAR2_107940, CPAR2_107960, CPAR2_107990, CPAR2_108230, CPAR2_108240, CPAR2_108320, CPAR2_108440,
CPAR2_108460, CPAR2_108530, CPAR2_108700, CPAR2_109010, CPAR2_109210, CPAR2_109220, CPAR2_109510, CPAR2_109550, CPAR2_109560, CPAR2_109800, CPAR2_110000, CPAR2_110420, CPAR2_110430, CPAR2_200120, CPAR2_200160, PGA1, CPAR2_200520, CPAR2_200580, CPAR2_200610, CPAR2_200870, CPAR2_200880, CPAR2_200890, CPAR2_200930, CPAR2_201160, CPAR2_201170,
CPAR2_201190, CPAR2_201290, CPAR2_201430, CPAR2_201470, CPAR2_201510, CPAR2_201550, CPAR2_201980, CPAR2_201990, CPAR2_202360, CPAR2_202510, CPAR2_202620, CPAR2_202900, CPAR2_202990, CPAR2_203100, CPAR2_203240, CPAR2_203260, CPAR2_203440, CPAR2_203450, CPAR2_203470, CPAR2_203490, GND1, CPAR2_203530, CPAR2_203600, CPAR2_203760, CPAR2_203800,
CPAR2_203850, CPAR2_203880, CPAR2_203990, CPAR2_204030, CPAR2_204090, CPAR2_204120, CPAR2_204280, CPAR2_204290, CPAR2_204330, CPAR2_204610, CPAR2_204770, CPAR2_205020, CPAR2_205040, CPAR2_205100, CPAR2_205120, CPAR2_205370, CPAR2_205460, CPAR2_205680, CPAR2_205690, CPAR2_205720, CPAR2_205730, CPAR2_205840, CPAR2_206000, CPAR2_206020, CPAR2_206130,
CPAR2_206140, CPAR2_206480, CPAR2_206620, CPAR2_206630, CPAR2_207230, CPAR2_207300, CPAR2_207350, CPAR2_207550, CPAR2_207590, CPAR2_207790, CPAR2_207830, CPAR2_207870, CPAR2_207890, CPAR2_208020, CPAR2_208100, CPAR2_208470, CPAR2_208660, CPAR2_208880, CPAR2_209090, CPAR2_209200, CPAR2_209250, CPAR2_209770, CPAR2_209840, CPAR2_209880, CPAR2_210060,
CPAR2_210100, CPAR2_210130, CPAR2_210140, CPAR2_210345, CPAR2_210400, CPAR2_210410, CPAR2_210450, CPAR2_210480, CPAR2_210610, CPAR2_210630, CPAR2_210760, CPAR2_210940, CPAR2_211300, CPAR2_211470, CPAR2_211490, CPAR2_211560, CPAR2_211640, CPAR2_211700, CPAR2_211760, CPAR2_211780, CPAR2_211900, CPAR2_212450, CPAR2_212630, CPAR2_212690, CPAR2_212700,
CPAR2_213060, SOD4, CPAR2_213200, CPAR2_213230, CPAR2_213380, CPAR2_213400, CPAR2_213430, CPAR2_213530, CPAR2_213670, CPAR2_213760, CPAR2_213960, CPAR2_213970, CPAR2_214100, CPAR2_300030, CPAR2_300080, CSA1, CPAR2_300130, CPAR2_300140, CPAR2_300510, CPAR2_300570, CPAR2_300580, CPAR2_300590, CPAR2_300600, CPAR2_300620, CPAR2_300630,
CPAR2_300720, CPAR2_300780, CPAR2_300980, CPAR2_301380, CPAR2_301430, CPAR2_301440, CPAR2_301500, SSR1, CPAR2_301610, CPAR2_301620, CPAR2_301660, CPAR2_301680, CPAR2_301750, CPAR2_302000, CPAR2_302460, CPAR2_302480, CPAR2_302510, CPAR2_302620, CPAR2_302710, CPAR2_303000, CPAR2_303120, CPAR2_303330, CPAR2_303530, CPAR2_303540, CPAR2_303650,
CPAR2_303750, CPAR2_303830, CPAR2_303910, CPAR2_303970, CPAR2_304070, CPAR2_304080, CPAR2_304090, CPAR2_304110, CPAR2_304220, CPAR2_304350, CPAR2_400070, CPAR2_400090, CPAR2_400190, CPAR2_400300, CPAR2_400410, CPAR2_400450, CPAR2_400460, CPAR2_400600, CRH11, CPAR2_400890, CPAR2_400930, CPAR2_401510, CPAR2_401530, CPAR2_401680, CPAR2_401720,
CPAR2_401730, CPAR2_401740, CPAR2_401760, CPAR2_402060, CPAR2_402070, CPAR2_402100, CPAR2_402240, CPAR2_402280, CPAR2_402360, CPAR2_402630, CPAR2_402890, RBT51, CPAR2_402940, CPAR2_403160, CPAR2_403340, CPAR2_403360, CPAR2_403380, CPAR2_403430, CPAR2_403580, CPAR2_403690, CPAR2_403860, CPAR2_404200, CPAR2_404240, CPAR2_404280, CPAR2_404530,
CPAR2_404840, CPAR2_405150, CPAR2_405180, CPAR2_405260, CPAR2_405280, CPAR2_405410, CPAR2_405720, CPAR2_405780, CPAR2_405840, CPAR2_405920, CPAR2_406220, CPAR2_406460, CPAR2_406910, CPAR2_407150, CPAR2_407160, CPAR2_407400, CPAR2_407620, CPAR2_407870, CPAR2_407910, CPAR2_407920, CPAR2_500070, CPAR2_500230, CPAR2_500330, CPAR2_500380, CPAR2_500400,
CPAR2_500570, CPAR2_500650, CPAR2_500900, CPAR2_501030, CPAR2_501240, CPAR2_501270, CPAR2_501415, CPAR2_501440, CPAR2_501890, CPAR2_501950, CPAR2_502250, CPAR2_502270, CPAR2_502310, CPAR2_502440, CPAR2_502520, CPAR2_502530, CPAR2_502860, CPAR2_503120, CPAR2_503320, CPAR2_503350, CPAR2_503560, CPAR2_503700, CPAR2_503820, CPAR2_503830, CPAR2_503940,
CPAR2_503970, CPAR2_504040, CPAR2_504110, CPAR2_600050, CPAR2_600210, CPAR2_600250, CPAR2_600370, CPAR2_600400, CPAR2_600880, CPAR2_600930, CPAR2_601000, CPAR2_601010, CPAR2_601040, CPAR2_601150, CPAR2_601220, CPAR2_601230, CPAR2_601260, CPAR2_601520, CPAR2_601530, CPAR2_601620, CPAR2_602135, CPAR2_602330, CPAR2_602420, CPAR2_602440, CPAR2_602480,
CPAR2_602680, CPAR2_602900, CPAR2_602960, CPAR2_602990, CPAR2_603020, CPAR2_603100, CPAR2_603400, CPAR2_603450, CPAR2_603560, CPAR2_603720, CPAR2_700360, CPAR2_700380, CPAR2_700430, CPAR2_700450, CPAR2_700480, CPAR2_700590, CPAR2_700780, CPAR2_700850, CPAR2_700950, CPAR2_700960, CPAR2_701120, CPAR2_701190, CPAR2_701280, CPAR2_701290, CPAR2_701420,
CPAR2_701910, CPAR2_701960, CPAR2_702000, CPAR2_702150, CPAR2_702180, CPAR2_702220, CPAR2_702280, CPAR2_702500, CPAR2_702530, CPAR2_702600, CPAR2_702620, CPAR2_702640, CPAR2_703150, CPAR2_703440, CPAR2_703740, CPAR2_703770, CPAR2_703790, CPAR2_703860, CPAR2_703940, CPAR2_703970, CPAR2_704060, CPAR2_704120, CPAR2_704250, CPAR2_704260, REP1,
CPAR2_800090, CPAR2_800270, CPAR2_800330, CPAR2_800370, CPAR2_800920, CPAR2_800950, CPAR2_801120, CPAR2_801350, CPAR2_801430, CPAR2_801520, CPAR2_801610, CPAR2_801770, CPAR2_801840, CPAR2_802120, CPAR2_802160, CPAR2_802250, CPAR2_802260, CPAR2_802270, CPAR2_802320, CPAR2_802340, CPAR2_802350, CPAR2_802680, CPAR2_803120, CPAR2_803200, CPAR2_803245,
CPAR2_803450, CPAR2_803590, CPAR2_803610, CPAR2_803810, CPAR2_804110, CPAR2_804460, CPAR2_804500, CPAR2_804550, CPAR2_804560, CPAR2_804750, CPAR2_804790, CPAR2_804840, CPAR2_804930, CPAR2_805010, CPAR2_805120, CPAR2_805150, CPAR2_805190, CPAR2_805210, CPAR2_805220, CPAR2_805530, CPAR2_805590, CPAR2_805620, CPAR2_805630, CPAR2_805660, CPAR2_805740,
CPAR2_805860, CPAR2_805920, CPAR2_805930, CPAR2_806300, CPAR2_806310, CPAR2_806350, CPAR2_806500, CPAR2_806520, CPAR2_806620, CPAR2_806730, CPAR2_806860, CPAR2_806870, CPAR2_806880, CPAR2_807020, CPAR2_807390, CPAR2_807580, CPAR2_807590, CPAR2_807610, CPAR2_807640, CPAR2_807840, CPAR2_808090, CPAR2_808250, CPAR2_808260, CPAR2_808270, CPAR2_808280,
CPAR2_808490, CPAR2_808530, CPAR2_808620, CPAR2_808630, CPAR2_808800, CPAR2_808820, CPAR2_808870, CPAR2_808900, CPAR2_809000, CPAR2_809010, CPR-C1, ECM42, EFG1, ERG11, FET3, FTR1, HIS1, HSP60, MDJ1, MGE1, MRPL4, NAR1, OLE1, OYE32, PCL5,
PGA30, PTR2, RHD3, SADH, SFC1, SMF12, SOU2, TPO3, WSC1

RNA-seq analysis - TF Over-expression vs WT (indirect evidence; PMID 31619502). Strain ELY70. Condition: Grown for 36 hours in SC medium at 30 ºC in the absence of doxycycline. Transcription factor promotor switch to tetO in the absence of doxycycline. Genes negatively regulated (1580):
5S-rRNA, AAC1, APC1, ARG1, ARG5,6, ARO1, ASN1, ATC1, ATP1, BAT21, BCR1, CNH1, CPA1, CPA2, CPAR2_100030, CPAR2_100070, CPAR2_100080, PGA4, CPAR2_100120, CPAR2_100240, CPAR2_100270, CPAR2_100280, CPAR2_100320, CPAR2_100330, CPAR2_100360,
CPAR2_100400, CPAR2_100440, CPAR2_100480, CPAR2_100510, CPAR2_100590, CPAR2_100620, CPAR2_100650, CPAR2_100700, CPAR2_100720, CPAR2_100730, CPAR2_100810, CPAR2_100900.1, CPAR2_101030, CPAR2_101040, CPAR2_101060, CPAR2_101080, CPAR2_101090, CPAR2_101260, CPAR2_101280, CPAR2_101320, CPAR2_101330, CPAR2_101390, CPAR2_101440, CPAR2_101480, CPAR2_101490,
CPAR2_101540, CPAR2_101550, CPAR2_101560, CPAR2_101570, CPAR2_101730, CPAR2_101830, CPAR2_101850, CPAR2_101860, CPAR2_101870, CPAR2_101890, CPAR2_101990, CPAR2_102120, CPAR2_102140, CPAR2_102150, CPAR2_102170, CPAR2_102180, CPAR2_102220, CPAR2_102280, CPAR2_102290, CPAR2_102320, CPAR2_102340, CPAR2_102390, CPAR2_102430, CPAR2_102480, CPAR2_102530,
SAP9, CPAR2_102680, CPAR2_102700, CPAR2_102750, CPAR2_102940, CPAR2_102960, CPAR2_103000, CPAR2_103050, CPAR2_103060, CPAR2_103130, CPAR2_103230, CPAR2_103240, CPAR2_103280, CPAR2_103300, CPAR2_103330, CPAR2_103340, CPAR2_103350, CPAR2_103520, CPAR2_103530, CPAR2_103600, CPAR2_103610, CPAR2_103630, CPAR2_103640, CPAR2_103660, CPAR2_103700,
CPAR2_103780, CPAR2_103830, CPAR2_103900, CPAR2_103920, CPAR2_104000, CPAR2_104020, CPAR2_104030, CPAR2_104050, CPAR2_104120, CPAR2_104210, CPAR2_104220, CPAR2_104260, CPAR2_104280, CPAR2_104300, CPAR2_104320, CPAR2_104390, CPAR2_104420, CPAR2_104430, CPAR2_104560, CPAR2_104580, CPAR2_104590, CPAR2_104620, CPAR2_104640, CPAR2_104670, CPAR2_104680,
CPAR2_104820, CPAR2_104830, CPAR2_104880, CPAR2_104900, CPAR2_104910, CPAR2_104950, CPAR2_105010, CPAR2_105080, CPAR2_105130, CPAR2_105150, CPAR2_105200, CPAR2_105250, CPAR2_105290, CPAR2_105320, CPAR2_105380, CPAR2_105390, CPAR2_105400, CPAR2_105430, ERG3, CPAR2_105580, CPAR2_105610, CPAR2_105620, CPAR2_105670, CPAR2_105710, CPAR2_105720,
CPAR2_105730, CPAR2_105880, CPAR2_105930, CPAR2_105980, CPAR2_105990, CPAR2_106015, CPAR2_106150, CPAR2_106180, CPAR2_106190, CPAR2_106200, CPAR2_106230, CPAR2_106240, CPAR2_106270, CPAR2_106330, CPAR2_106340, CPAR2_106370, CPAR2_106380, FKS1, CPAR2_106410, CPAR2_106460, CPAR2_106500, CPAR2_106560, CPAR2_106640, CPAR2_106760, CPAR2_106800,
CPAR2_106850, CPAR2_106870, CPAR2_106890, CPAR2_106960, CPAR2_107000, CPAR2_107010, CPAR2_107090, CPAR2_107100, CPAR2_107110, CPAR2_107160, CPAR2_107190, CPAR2_107370, CPAR2_107390, CPAR2_107420, CPAR2_107430, CPAR2_107460, CPAR2_107500, CPAR2_107520, CPAR2_107560, CPAR2_107610, CPAR2_107620, CPAR2_107680, CPAR2_107720, CPAR2_107790, CPAR2_107960,
CPAR2_108000, CPAR2_108050, CPAR2_108060, CPAR2_108120, CPAR2_108190, CPAR2_108200, CPAR2_108230, CPAR2_108240, CPAR2_108300, CPAR2_108310, CPAR2_108320, CPAR2_108410, CPAR2_108510, CPAR2_108540, ECM33, CPAR2_108570, CPAR2_108590, CPAR2_108600, CPAR2_108820, CPAR2_108830, CPAR2_108840, CPAR2_108860, CPAR2_108880, CPAR2_108890, CPAR2_108915,
CPAR2_108970, CPAR2_108980, CPAR2_109020, CPAR2_109040, CPAR2_109050, CPAR2_109110, CPAR2_109150, CPAR2_109160, CPAR2_109200, CPAR2_109240, CPAR2_109270, CPAR2_109340, CPAR2_109380, CPAR2_109390, CPAR2_109440, CPAR2_109470, CPAR2_109490, CPAR2_109500, CPAR2_109520, CPAR2_109530, CPAR2_109590, CPAR2_109620, CPAR2_109650, PHR2, CPAR2_109680,
CPAR2_109740, CPAR2_109790, CPAR2_109840, CPAR2_109900, CPAR2_109920, CPAR2_109990, CPAR2_110010, CPAR2_110100, CPAR2_110160, CPAR2_110190, CPAR2_110260, CPAR2_110300, CPAR2_110330, CPAR2_110460, CPAR2_110480, CPAR2_200010, CPAR2_200020, CPAR2_200050, CPAR2_200080, CPAR2_200150, CPAR2_200170, CPAR2_200180, CPAR2_200190, CPAR2_200200, CPAR2_200220,
CPAR2_200240, CPAR2_200250, CPAR2_200280, CPAR2_200330, CPAR2_200340, CPAR2_200400, CPAR2_200460, CPAR2_200480, CPAR2_200490, CPAR2_200600, CPAR2_200620, CPAR2_200630, CPAR2_200640, CPAR2_200650, CPAR2_200660, CPAR2_200750, CPAR2_200780, CPAR2_200900, CPAR2_200910, CPAR2_200940, CPAR2_200980, CPAR2_200990, CPAR2_201010, CPAR2_201140, CPAR2_201150,
CPAR2_201220, CPAR2_201280, CPAR2_201320, CPAR2_201340, CPAR2_201420, CPAR2_201430, CPAR2_201450, CPAR2_201480, CPAR2_201530, CPAR2_201560, CPAR2_201640, CPAR2_201810, CPAR2_201890, CPAR2_201900, CPAR2_201920, CPAR2_202000, CPAR2_202250, CPAR2_202280, CPAR2_202300, CPAR2_202410, CPAR2_202420, CPAR2_202480, CPAR2_202490, CPAR2_202580, CPAR2_202660,
CGA1, CPAR2_202750, CPAR2_202770, CPAR2_202790, CPAR2_202800, CPAR2_202910, CPAR2_202930, CPAR2_202950, CPAR2_202970, CPAR2_203020, CPAR2_203050, CPAR2_203080, CPAR2_203100, CPAR2_203110, CPAR2_203150, CPAR2_203160, CPAR2_203180, CPAR2_203220, CPAR2_203230, CPAR2_203250, CPAR2_203260, CPAR2_203280, CPAR2_203310, CPAR2_203320, CPAR2_203330,
CPAR2_203400, CPAR2_203430, CPAR2_203490, CPAR2_203530, CPAR2_203580, CPAR2_203630, CPAR2_203650, CPAR2_203680, CPAR2_203700, CPAR2_203710, CPAR2_203740, CPAR2_203800, CPAR2_203810, CPAR2_203830, CPAR2_203860, CPAR2_203880, CPAR2_203890, CPAR2_203900, CPAR2_203950, CPAR2_203960, CPAR2_204000, CPAR2_204020, CPAR2_204050, CPAR2_204070, CPAR2_204100,
CPAR2_204160, CPAR2_204300, CPAR2_204310, CPAR2_204320, CPAR2_204340, CPAR2_204350, CPAR2_204370, CPAR2_204470, CPAR2_204490, CPAR2_204530, CPAR2_204540, CPAR2_204660, CPAR2_204920, CPAR2_204940, CPAR2_204950, CPAR2_204970, CPAR2_205030, CPAR2_205050, CPAR2_205070, CPAR2_205080, CPAR2_205160, CPAR2_205240, CPAR2_205260, CPAR2_205290, CPAR2_205310,
CPAR2_205320, CPAR2_205380, CPAR2_205390, CPAR2_205400, CPAR2_205410, CPAR2_205520, CPAR2_205600, CPAR2_205670, CPAR2_205740, CPAR2_205800, CPAR2_205870, CPAR2_205875, CPAR2_205890, CPAR2_205960, CPAR2_206050, CPAR2_206080, CPAR2_206090, CPAR2_206170, CPAR2_206240, CPAR2_206280, CPAR2_206320, CPAR2_206390, CPAR2_206420, CPAR2_206440, CPAR2_206460,
CPAR2_206520, CPAR2_206550, CPAR2_206610, CPAR2_206670, CPAR2_206710, CPAR2_206740, CPAR2_206870, CPAR2_206880, CPAR2_206890, CPAR2_206970, CPAR2_206980, CPAR2_207030, CPAR2_207070, CPAR2_207120, CPAR2_207210, CPAR2_207250, CPAR2_207260, CPAR2_207270, CPAR2_207300, CPAR2_207330, CPAR2_207350, CPAR2_207370, CPAR2_207430, CPAR2_207440, CPAR2_207450,
CPAR2_207500, CPAR2_207560, CPAR2_207600, CPAR2_207660.1, CPAR2_207670, CPAR2_207680, CPAR2_207800, CPAR2_207810, CPAR2_207860, CPAR2_207900, CPAR2_207930, CPAR2_207970, CPAR2_207990, CPAR2_208050, CPAR2_208060, CPAR2_208110, CPAR2_208120, CPAR2_208130, CPAR2_208150, CPAR2_208200, CPAR2_208240, CPAR2_208270, CPAR2_208340, CPAR2_208350, CPAR2_208420,
CPAR2_208430, CPAR2_208460, CPAR2_208510, CPAR2_208620, CPAR2_208640, CPAR2_208710, CPAR2_208730, CPAR2_208750, PUT3, CPAR2_208850, CPAR2_208860, CPAR2_208890, CPAR2_208900, CPAR2_208960, CPAR2_208970, CPAR2_209010, CPAR2_209030, CPAR2_209060, CPAR2_209070, CPAR2_209090, CPAR2_209120, CPAR2_209150, CPAR2_209160, CPAR2_209240, CPAR2_209300,
CPAR2_209340, CPAR2_209350, CPAR2_209390, GWT1, CPAR2_209490, CPAR2_209520, CPAR2_209600, CPAR2_209630, CPAR2_209660, CPAR2_209670, CPAR2_209680, CPAR2_209690, CPAR2_209700, CPAR2_209750, CPAR2_209970, CPAR2_210050, CPAR2_210150, CPAR2_210200, CPAR2_210240, CPAR2_210260, CPAR2_210270, CPAR2_210290, CPAR2_210460, CPAR2_210470, CPAR2_210510,
CPAR2_210520, CPAR2_210530, CPAR2_210550, CPAR2_210580, CPAR2_210590, CPAR2_210600, CPAR2_210610, CPAR2_210690, CPAR2_210700, CPAR2_210710, CPAR2_210740, CPAR2_210750, CPAR2_210850, CPAR2_210890, CPAR2_210900, CPAR2_210920, CPAR2_211040, CPAR2_211050, CPAR2_211060, CPAR2_211150, CPAR2_211160, CPAR2_211190, CPAR2_211230, CPAR2_211280, CPAR2_211350,
CPAR2_211400, CPAR2_211420, CPAR2_211510, CPAR2_211540, CPAR2_211600, CPAR2_211640, CPAR2_211650, CPAR2_211680, CPAR2_211690, CPAR2_211720, CPAR2_211750, CPAR2_211790, CPAR2_211830, CPAR2_211840, CPAR2_211890, CPAR2_211920, CPAR2_211940, CPAR2_211980, CPAR2_212040, CPAR2_212100, CPAR2_212150, CPAR2_212160, CPAR2_212190, CPAR2_212230, CPAR2_212310,
CPAR2_212320, CPAR2_212380, CPAR2_212410, CPAR2_212430, CPAR2_212460, CPAR2_212510, CPAR2_212570, CPAR2_212580, CPAR2_212620, CPAR2_212650, CPAR2_212660, CPAR2_212670, CPAR2_212710, CPAR2_212790, CPAR2_212820, CPAR2_212850, CPAR2_212900, CPAR2_212990, CPAR2_213050, CPAR2_213100, CPAR2_213110, CPAR2_213140, CPAR2_213150, CPAR2_213240, CPAR2_213260,
CPAR2_213300, CPAR2_213420, CPAR2_213460, CPAR2_213470, CPAR2_213600, CPAR2_213620, NDT80, CPAR2_213660, CPAR2_213670, CPAR2_213700, CPAR2_213750, CPAR2_213900, CPAR2_213910, CPAR2_213960, CPAR2_213980, CPAR2_213990, CPAR2_214040, CPAR2_214050, CPAR2_214060, CPAR2_300050, CPAR2_300060, CPAR2_300100, CPAR2_300110, CSA1, CPAR2_300130,
CPAR2_300200, CPAR2_300210, CPAR2_300250, CPAR2_300270, CPAR2_300430, CPAR2_300590, CPAR2_300600, CPAR2_300680, CPAR2_300690, CPAR2_300710, CPAR2_300730, CPAR2_300740, CPAR2_300750, CPAR2_300760, CPAR2_300770, CPAR2_300810, CPAR2_300840, CPAR2_300850, CPAR2_300880, CPAR2_300890, CPAR2_300900, CPAR2_300920, CPAR2_301100, CPAR2_301150, CPAR2_301160,
CPAR2_301170, CPAR2_301180, CPAR2_301220, CPAR2_301260, CPAR2_301310, CPAR2_301330, CPAR2_301350, CPAR2_301360, CPAR2_301420, CPAR2_301450, CPAR2_301470, CPAR2_301530, SSR1, CPAR2_301550, CPAR2_301580, CPAR2_301600, CPAR2_301640, CPAR2_301790, CPAR2_301800, CPAR2_301820, CPAR2_301910, CPAR2_301930, CPAR2_301970, CPAR2_301980, CPAR2_302020,
CPAR2_302050, CPAR2_302100, CPAR2_302120, CPAR2_302130, CPAR2_302200, CPAR2_302230, CPAR2_302240, CPAR2_302250, CPAR2_302340, CPAR2_302430, CPAR2_302440, CPAR2_302490, CPAR2_302550, CPAR2_302555, CPAR2_302610, CPAR2_302620, CPAR2_302690, CPAR2_302700, CPAR2_302830, CPAR2_302890, CPAR2_302900, CPAR2_302940, CPAR2_302950, CPAR2_302990, CPAR2_303040,
CPAR2_303080, CPAR2_303090, CPAR2_303100, CPAR2_303130, CPAR2_303210, CPAR2_303370, CPAR2_303440, CPAR2_303480, TAC1, CPAR2_303520, CPAR2_303570, CPAR2_303580, CPAR2_303660, CPAR2_303690, CPAR2_303800, CPAR2_303820, CPAR2_303910, CPAR2_303930, CPAR2_303980, CPAR2_304040, CPAR2_304080, CPAR2_304160, CPAR2_304230, CPAR2_304240, CDR1B,
CPAR2_400050, CPAR2_400095, CPAR2_400120, CPAR2_400140, CPAR2_400200, CPAR2_400330, CPAR2_400350, CPAR2_400390, CPAR2_400420, CPAR2_400560, CPAR2_400620, CPAR2_400630, CPAR2_400640, CPAR2_400660, CPAR2_400700, CPAR2_400720, CPAR2_400820, CPAR2_400920, CPAR2_400940, CPAR2_400960, CPAR2_400990, CPAR2_401040, CPAR2_401070, CPAR2_401080, CPAR2_401110,
CPAR2_401140, CPAR2_401160, CPAR2_401290, CPAR2_401340, CPAR2_401410, CPAR2_401460, CPAR2_401490, CPAR2_401530, CPAR2_401560, CPAR2_401580, CPAR2_401630, CPAR2_401660, CPAR2_401720, CPAR2_401800, CPAR2_401940, CPAR2_401960, CPAR2_401980, CPAR2_401990, CPAR2_402030, CPAR2_402060, CPAR2_402080, CPAR2_402090, CPAR2_402130, CPAR2_402140, CPAR2_402150,
